A drug

Properties:
  Component: Sucrose, Povidone-Iodeine

Efficacy:
  Anti-ulcerative (skin)

This drug is Sucrose and povidone iodine.
KEGG drug D04812
Also called: Sorenurse (TN)

Classification:
  Therapeutic category of drugs in Japan > 2  Agents affecting individual organs > 26  Epidermides > 269  Miscellaneous > 2699  Others

Comment:
  Therapeutic category: 2699
  Product: D04812<JP>

Cross-references:
  PubChem: 17398181
  » Japanese version   » Back
